diterpenoid pyrones biosynthetic gene cluster (FunBGCs FBGC00201)

Organism: Fusarium graminearum PH-1
Core enzymes: NR-PKS, TC (Pyr4), PT (UbiA), PPPS

Genes, in cluster order
- dpfgA (FGRAMPH1_01T15647; CEF79623.1; 2172 aa, -): polyketide synthase DpfgA
- dpfgK (FGRAMPH1_01T15649; CEF79624.1; 298 aa, +): methyltransferase DpfgK
- dpfgJ (FGRAMPH1_01T15651; CEF79625.1; 516 aa, -): cytochrome P450 monooxygenase DpfgJ
- dpfgD (FGRAMPH1_01T15653; CEF79626.1; 325 aa, -): geranylgeranyl pyrophosphate synthase DpfgD
- dpfgH (FGRAMPH1_01T15655; CEF79627.1; 349 aa, +): short-chain dehydrogenase/reductase DpfgH
- dpfgC (FGRAMPH1_01T15657; CEF79628.1; 315 aa, -): UbiA-like prenyltransferase DpfgC
- dpfgG (FGRAMPH1_01T15659; CEF79629.1; 270 aa, +): short-chain dehydrogenase/reductase DpfgG
- dpfgB (FGRAMPH1_01T15659; CEF79629.1; 242 aa, +): terpene cyclase DpfgB
- dpfgE (FGRAMPH1_01T15661; CEF79630.1; 466 aa, -): FAD-dependent monooxygenase DpfgE
- dpfgI (FGRAMPH1_01T15663; CEF79631.1; 378 aa, +): methyltransferase DpfgI

References: PMID 32286350, doi:10.1038/s41467-020-15664-4